Organism: Mus musculus
Source: PhosphoSitePlus regulatory sites

Modified sites with a known effect (1):
- Y382 phosphorylation: LQGPLFAyIQEFRFL | function: molecular association, regulation | protein binding: INSR (induced) | PMID 32156724

Protein: Arrdc3 (arrestin domain containing 3)
Protein type: Unknown function
UniProt: Q7TPQ9
